Curated chemical-gene interactions, Comparative Toxicogenomics Database
Organism: Capra hircus

The compound results in increased activity of protein:
- ABCG2 (PMID 24389113)

The compound results in increased expression of mRNA:
- ABCG2 (PMID 24389113)

Interactions in context:
- 2-methyl-2H-pyrazole-3-carboxylic acid (2-methyl-4-o-tolylazophenyl)amide inhibits the reaction [the compound promotes the reaction [ABCG2 protein results in increased transport of bisbenzimide ethoxide trihydrochloride]] (PMID 24389113)
- 2-methyl-2H-pyrazole-3-carboxylic acid (2-methyl-4-o-tolylazophenyl)amide inhibits the reaction [the compound results in increased activity of ABCG2 protein] (PMID 24389113)
- 2-methyl-2H-pyrazole-3-carboxylic acid (2-methyl-4-o-tolylazophenyl)amide inhibits the reaction [the compound results in increased expression of ABCG2 mRNA] (PMID 24389113)
- 3-(6-isobutyl-9-methoxy-1,4-dioxo-1,2,3,4,6,7,12,12a-octahydropyrazino(1',2'-1,6)pyrido(3,4-b)indol-3-yl)propionic acid tert-butyl ester inhibits the reaction [the compound promotes the reaction [ABCG2 protein results in increased transport of bisbenzimide ethoxide trihydrochloride]] (PMID 24389113)
- 3-(6-isobutyl-9-methoxy-1,4-dioxo-1,2,3,4,6,7,12,12a-octahydropyrazino(1',2'-1,6)pyrido(3,4-b)indol-3-yl)propionic acid tert-butyl ester inhibits the reaction [the compound results in increased activity of ABCG2 protein] (PMID 24389113)
- the compound promotes the reaction [ABCG2 protein results in increased transport of bisbenzimide ethoxide trihydrochloride] (PMID 24389113)
- salicylamide inhibits the reaction [the compound promotes the reaction [ABCG2 protein results in increased transport of bisbenzimide ethoxide trihydrochloride]] (PMID 24389113)
- salicylamide inhibits the reaction [the compound results in increased activity of ABCG2 protein] (PMID 24389113)
- salicylamide inhibits the reaction [the compound results in increased expression of ABCG2 mRNA] (PMID 24389113)

Effects on cell and tissue processes:
- 2-methyl-2H-pyrazole-3-carboxylic acid (2-methyl-4-o-tolylazophenyl)amide inhibits the reaction [the compound promotes the reaction [ABCG2 protein affects positive regulation of transport]], in Madin Darby Canine Kidney Cells (PMID 24389113)
- 3-(6-isobutyl-9-methoxy-1,4-dioxo-1,2,3,4,6,7,12,12a-octahydropyrazino(1',2'-1,6)pyrido(3,4-b)indol-3-yl)propionic acid tert-butyl ester inhibits the reaction [the compound promotes the reaction [ABCG2 protein affects positive regulation of transport]], in Madin Darby Canine Kidney Cells (PMID 24389113)
- the compound promotes the reaction [ABCG2 protein affects positive regulation of transport], in Madin Darby Canine Kidney Cells (PMID 24389113)
- salicylamide inhibits the reaction [the compound promotes the reaction [ABCG2 protein affects positive regulation of transport]], in Madin Darby Canine Kidney Cells (PMID 24389113)

Compound: prochloraz (MeSH C045362)
